protein-fructosamine 3-kinase
Rhea reaction RHEA:59832

Enzyme classification: EC 2.7.1.171, protein-fructosamine 3-kinase
Equation: N(6)-(D-fructosyl)-L-lysyl-[protein] + ATP = N(6)-(3-O-phospho-D-fructosyl)-L-lysyl-[protein] + ADP + H(+)
Left side:
- N(6)-(D-fructosyl)-L-lysyl-[protein]: GENERIC:15451; reactive part N(6)-(D-fructosyl)-L-lysine(1+) residue (CHEBI:143253)
- ATP [ATP(4−)]: CHEBI:30616; formula C10H12N5O13P3, charge -4; SMILES Nc1ncnc2c1ncn2[C@@H]1O[C@H](COP(=O)([O-])OP(=O)([O-])OP(=O)([O-])[O-])[C@@H](O)[C@H]1O
Right side:
- N(6)-(3-O-phospho-D-fructosyl)-L-lysyl-[protein]: GENERIC:15452; reactive part N(6)-(3-O-phospho-D-fructosyl)-L-lysine residue (CHEBI:143254)
- ADP [ADP(3−)]: CHEBI:456216; formula C10H12N5O10P2, charge -3; SMILES Nc1ncnc2c1ncn2[C@@H]1O[C@H](COP(=O)([O-])OP(=O)([O-])[O-])[C@@H](O)[C@H]1O
- H(+) [hydron]: CHEBI:15378; formula H, charge 1; SMILES [H+]
Reaction SMILES (left to right): *N[C@@H](CCCC[NH2+]CC(=O)[C@@H](O)[C@H](O)[C@H](O)CO)C(*)=O.NC1=NC=NC2=C1N=CN2[C@@H]1O[C@H](COP(=O)([O-])OP(=O)([O-])OP(=O)([O-])[O-])[C@@H](O)[C@H]1O>>*N[C@@H](CCCC[NH2+]CC(=O)[C@@H](OP(=O)([O-])[O-])[C@H](O)[C@H](O)CO)C(*)=O.NC1=NC=NC2=C1N=CN2[C@@H]1O[C@H](COP(=O)([O-])OP(=O)([O-])[O-])[C@@H](O)[C@H]1O.[H+]
Status: approved, chemically balanced.
Gene Ontology function: GO:0102194 protein-fructosamine 3-kinase activity
Cross-references: MetaCyc RXN-12005

Enzymes curated in Swiss-Prot (2 proteins, 2 organisms):
- Homo sapiens (Human): FN3K, Fructosamine-3-kinase (Q9H479; physiological direction left-to-right; experimental; PMID:11016445, PMID:11522682)
- Mus musculus (Mouse): Fn3k, Fructosamine-3-kinase (Q9ER35; physiological direction left-to-right; experimental; PMID:11016445)

Literature: PMID:11975663, PMID:11522682, PMID:11016445
